Caption: The proposed biosynthesis pathways of epiberberine and berberine. Coptis chinensis plant at the center, with red and blue arrows denoting the C2 and C9 directed biosynthetic routes originating from (S)‐scoulerine, respectively
Paper: Structural Elucidation and Engineering of the (S)‐scoulerine 2‐O‐Methyltransferase Enabling Regioselective Epiberberine Biosynthesis in Coptis chinensis
. Jun Song, et al. Plant Biotechnol J. 2026 Jul;24(7). PMC13278546, F1
Pathway figure: Proposed biosynthesis pathways of epiberberine and berberine
